quartromicin A1 biosynthetic gene cluster from Amycolatopsis orientalis (MIBiG BGC0000133)

Organism: Amycolatopsis orientalis (NCBI taxon 31958)
Biosynthetic class: PKS
Locus: JF970188.1
Annotation: completeness unknown, quality questionable.

Compounds
- quartromicin A1: C77H102O30, 1506.6456 Da; SMILES CC1=CC=CC2(C)C=C(COC3OC(CO)C(O)C(O)C3O)C(C)CC23OC(O)C(C3=O)C(O)C=CC2(C)C=C(C=O)C(C)CC23OC(O)C(C3=O)C(O)C(C)=CC=CC2C=C(COC3OC(CO)C(O)C(O)C3O)C(C)CC23OC(O)C(C3=O)C(O)C=CC2(C)C=C(C=O)C(C)CC23OC(O)C(C3=O)C1O; bioactivity: antiviral; database ids npatlas:NPA016433

Genes, in cluster order
- AFI56998.1 (248 aa, + strand): regulatory protein. predicted role: regulatory
- AFI56999.1 (247 aa, - strand): short chain dehydrogenase. predicted role: biosynthetic, additional; domain order PKS_KR
- AFI57000.1 (283 aa, + strand): alpha/beta hydrolase protein. predicted role: biosynthetic, additional; domains PF00561, Abhydrolase_6
- AFI57001.1 (308 aa, - strand): hypothetical protein
- AFI57002.1 (471 aa, + strand): propionyl-CoA carboxylase. predicted role: biosynthetic, additional
- AFI57003.1 (251 aa, + strand): thioesterase. predicted role: biosynthetic, additional; domain order Thioesterase
- AFI57004.1 (322 aa, + strand): 2-oxoacid dehydrogenase, acyltransferase
- AFI57005.1 (5924 aa, + strand): QmnA1. predicted role: biosynthetic; domain order PKS_KS(Hybrid-KS) - PKS_AT - ACP - PKS_KS(Modular-KS) - PKS_AT - PKS_DH - PKS_KR - PKS_PP - PKS_KS(Modular-KS) - PKS_AT - PKS_DH - PKS_KR - PKS_PP - PKS_KS(Modular-KS) - PKS_AT - PKS_DH - PKS_KR - PKS_PP - PKS_Docking_Cterm
- AFI57006.1 (1771 aa, + strand): QmnA2. predicted role: biosynthetic; domain order PKS_Docking_Nterm - PKS_KS(Modular-KS) - PKS_AT - PKS_DH - PKS_KR - PKS_PP - PKS_Docking_Cterm
- AFI57007.1 (1292 aa, + strand): QmnA3. predicted role: biosynthetic; domain order PKS_Docking_Nterm - PKS_KS(Modular-KS) - PKS_AT - PKS_PP
- AFI57008.1 (412 aa, + strand): QmnE. predicted role: biosynthetic, additional
- AFI57009.1 (396 aa, + strand): QmnF. predicted role: biosynthetic, additional; domain order Aminotran_5
- AFI57010.1 (255 aa, - strand): regulator. predicted role: regulatory
- AFI57011.1 (533 aa, - strand): PQQ-dependent dehydrogenase
- AFI57012.1 (376 aa, + strand): QmnH
- AFI57013.1 (348 aa, - strand): QmnI
- AFI57014.1 (161 aa, - strand): QmnJ
- AFI57022.1 (392 aa, - strand): QmnRs1
- AFI57021.1 (227 aa, - strand): QmnRs2. predicted role: transport
- AFI57020.1 (352 aa, - strand): QmnK
- AFI57019.1 (152 aa, - strand): QmnL
- AFI57018.1 (219 aa, + strand): QmnM
- AFI57017.1 (130 aa, + strand): QmnN
- AFI57016.1 (449 aa, - strand): QmnRg2. predicted role: regulatory
- AFI57015.1 (222 aa, - strand): QmnRg3. predicted role: regulatory
- AFI57023.1 (343 aa, + strand): 3-oxoacyl-ACP synthase III (KS). predicted role: biosynthetic, additional; domains fabH
- AFI57024.1 (613 aa, + strand): glyceryltransferase/phosphatase. predicted role: biosynthetic, additional; domain order FkbH
- AFI57025.1 (71 aa, + strand): ACP. predicted role: biosynthetic, additional; domain order PP-binding
- AFI57026.1 (281 aa, + strand): 2-oxoacid dehydrogenase, acyltransferase
- AFI57027.1 (403 aa, + strand): cytochrome p450. predicted role: biosynthetic, additional; domains p450
- AFI57028.1 (935 aa, - strand): QmnRg4. predicted role: regulatory
- AFI57029.1 (821 aa, + strand): regulator. predicted role: regulatory
- AFI57030.1 (734 aa, - strand): exodeoxyribonuclease
- AFI57031.1 (240 aa, + strand): precorrin 6a synthase. predicted role: biosynthetic, additional; domains TP_methylase
- AFI57032.1 (435 aa, + strand): dehydrogenase. predicted role: biosynthetic, additional; domains Pyr_redox_2
- AFI57033.1 (154 aa, - strand): regulator. predicted role: regulatory

References: PMID 23102224